Regulated operon: gyrA
Species: Bacillus subtilis 168
Database: DBTBS 4.1

Genes
Genes Synonyms Direction Genome position Function COG ID
gyrA nalA + 6994..9459 COG0188L

Operon evidence: S1 nuclease experiments; Northern blotting
Reference: Moriya S, et al. (1985), BSORF
Comments: BSORF shows various transcripts in the gyrA region, all terminating at the same position downstream of gyrA.

Promoters

Binding factor Regulation Location Absolute position Binding seq.(cis-element) Experimental evidence
SigA Promoter -45:+19 6871..6934 AGCAATTTAATGTGTATAATCATAAGTTTATTGATATAATGGAGAATAGTGAAATCGTATTGAA Ogasawara N, et al. (1985): S1

Terminator

Terminator sequence Absolute position Position from stop codon Free energy [kcal/mol] Downstream of
AAAAAGCGCAGCTGAAATAGCTGCGCTTTTTTGTGTCATAA
     >>>>>>>>>   <<<<<<<<<
9466..9486
7..27
-16.9
gyrA
